p-coumaroyltriacetate (cpd24667) in ModelSEED biochemistry

formula C15H13O6, charge -1, mass 290.0; SMILES O=C([O-])CC(=O)CC(=O)CC(=O)/C=C/c1ccc(O)cc1; InChIKey YGTSJOBIWGILCS-ZZXKWVIFSA-M

Synonyms: 4-coumaroyltriacetate; p-coumaroyltriacetic acid

MetaCyc CPD-6954

Formed in:
- H2O + 2 H+ + 3 Malonyl-CoA + 4-Coumaroyl-CoA <=> 4 CoA + 3 CO2 + p-coumaroyltriacetate (rxn24316, EC 2.3.1.-)
- H2O + p-Coumaroyltriacetic acid lactone => H+ + p-coumaroyltriacetate (rxn24317)